Pathway figure: Signaling cascade and recently described players in de-etiolation
Paper: Beyond the darkness: recent lessons from etiolation and de-etiolation studies. Tegan Armarego-Marriott, et al. J Exp Bot. 2020 Feb 7;71(4):1215-1225. PMC7031072, F2
Automatic matches of the figure's words to Homo sapiens gene names (unchecked): COP1, RORC, FRMD6

Caption: Signaling cascade and recently described players in de-etiolation. This simplified model shows a basic overview of (A) the PHY/CRY-mediated light-responsive signaling cascade, and (B–F) recent discoveries in the field discussed in this review. The upper panel shows the etiolated state, the lower panel shows the changes that occur early upon de-etiolation. (A) Light is perceived by photoreceptors such as phytochromes (PHY) and cryptochromes (CRY), resulting in indirect activation of the expression of Elongated Hypocotyl5/HY5 Homolog (HY5/HYH)-dependent photomorphogenesis-related genes by repression of the COP1 complex. (B) Small RNAs (sRNA) modulate transcript accumulation of both light-signaling molecules and ownstream effector genes, and the sRNA pathway itself is also controlled via light signaling pathways. (C) TOR indirectly activates translation via auxin, and is itself stimulated by light as well as by sugars. (D) Physical sequestration can limit functionality. (D1) Increased translation in the plastid is likely linked to increased ribosome density, as opposed to occupancy. (D2) Cytosolic transcripts are sequestered in processing bodies (P-bodies) during etiolation, with release allowing their translation. (D3) GluTR is soluble and active in the light, with the soluble form correlating with chlorophyll content during greening. (E) Retrograde signalling mediated by 1O2 produced by the early assembly of the oxygen evolving complex of PSII might contribute to the EXECUTER1 signaling pathway. (F) MGDG and DGDG, produced in the envelopes by monogalactosyldiacylglycerol synthase 1 (MGD1) and digalactosyldiacylglycerol synthase 1 (DGD1), are the primary plastid lipids, and have crucial and disparate roles in PLB formation and etioplast-to-chloroplast transition, but more research is required to understand the role of both lipids and proteins in membrane biogenesis.
